Mitochondrial antioxidant system

Organism: Plasmodium falciparum 3D7
Source: Malaria Parasite Metabolic Pathways (MPMP)

Category: Biochemistry > Redox Metabolism; Physiology > Mitochondrial functions

Proteins in the map:
- Dihydrolipoyl dehydrogenase (EC 1.8.1.4): PF3D7_0815900 (dihydrolipoyl dehydrogenase, apicoplast); PF3D7_1232200 (dihydrolipoyl dehydrogenase, mitochondrial)
- glutaredoxin (EC 1.11.1.15): PF3D7_0304500 (1-cys-glutaredoxin-like protein-1); PF3D7_0709200 (Cg6 protein glutaredoxin-like protein)
- Glutathione peroxidase (EC 1.11.1.15): PF3D7_1212000 (glutathione peroxidase-like thioredoxin peroxidase)
- Glutathione reductase (EC 1.8.1.7): PF3D7_1419800 (glutathione reductase)
- Grx (EC 1.11.1.15): PF3D7_0304500 (1-cys-glutaredoxin-like protein-1)
- Isocitrate dehydrogenase (EC 1.1.1.42): PF3D7_1345700 (isocitrate dehydrogenase [NADP], mitochondrial)
- Lipoate-protein ligase (EC 6.3.1.20): PF3D7_0923600 (lipoate-protein ligase 2); PF3D7_1314600 (lipoate-protein ligase 1)
- Ox. E2-subunit KADH (EC 2.3.1.168): PF3D7_0303700 (lipoamide acyltransferase component of branched-chain alpha-keto acid dehydrogenase complex)
- Prx (EC 1.11.1.15): PF3D7_0729200 (1-cys peroxiredoxin)
- Superoxide dismutase (EC 1.15.1.1): PF3D7_0623500 (superoxide dismutase [Fe])
- Thioredoxin peroxidase (EC 1.11.1.15): PF3D7_1215000 (thioredoxin peroxidase 2)
- thioredoxin-like associated protein 2, putative TLAP2: PF3D7_1034300 (thioredoxin-like associated protein 2, putative)
- Tricarboxylate/Dicarboxylate exchanger: PF3D7_0823900 (dicarboxylate/tricarboxylate carrier, DTC)
- Trx: PF3D7_0925500 (thioredoxin-like protein 2); PF3D7_1345100 (thioredoxin 2)
